EC 3.4.22.B38: calpain C (BRENDA)
Reaction: broad endopeptidase specificity
Class: Hydrolases > Acting on peptide bonds (peptidases) > Cysteine endopeptidases

Protein:
- Drosophila melanogaster [Spadoni 2003]
- CalpC (Q9VXH6); Drosophila melanogaster [Boeckmann 2003]

Substrates and products:
- calpain C must be catalytically inactive; Drosophila melanogaster [Spadoni 2003]

Source tissue:
- salivary gland; Drosophila melanogaster [Spadoni 2003]

References:
[Boeckmann 2003] Boeckmann, B.; Bairoch, A.; Apweiler, R.; Blatter, M.C.; Estreicher, A.; Gasteiger, E.; Martin M.J.; Michoud, K.; O'Donovan, C.; Phan, I.; Pilbout, S.; Schneider, M. The SWISS-PROT protein knowledgebase and its supplement TrEMBL (2003), Nucleic Acids Res., 31, 365-370.
[Spadoni 2003] Spadoni, C.; Farkas, A.; Sinka, R.; Tompa, P.; Friedrich, P. Molecular cloning and RNA expression of a novel Drosophila calpain, calpain C (2003), Biochem. Biophys. Res. Commun., 303, 343-349.